Regulon: codY regulon
Organism: Streptococcus pyogenes str. Manfredo
Source: Abasy Atlas
Regulator gene: SpyM50333

Targets (26):
- SpyM50229, putative oligopeptide transporter permease protein
- SpyM50228, putative oligopeptide transporter permease protein
- SpyM50308, PTS system, sucrose-specific IIABC component
- SpyM51662, PTS system, glucose-specific IIABC component
- SpyM51701, transcriptional regulator
- xpt (SpyM50932), xanthine phosphoribosyltransferase
- oppA of oppABCDF operon, putative extracellular oligopeptide-binding protein
- SpyM50820, cAMP factor
- SpyM51021, streptococcal exotoxin H precursor
- codY (SpyM50333), transcriptional repressor CodY
- SpyM51128, response regulator protein
- SpyM51167, uracil permease
- SpyM50230, putative oligopeptide transporter ATP-binding protein
- SpyM50231, putative oligopeptide transporter ATP-binding protein
- SpyM51127, sensor histidine kinase
- SpyM51673, dipeptide-binding extracellular protein
- SpyM51572, sensor histidine kinase
- SpyM51573, response regulator protein
- asnA (SpyM50584), asparagine synthetase AsnA
- SpyM50931, putative xanthine permease
- arcA (SpyM50577), arginine deiminase
- SpyM50135, hypothetical protein
- SpyM50134, NAD glycohydrolase
- SpyM50136, streptolysin O precursor (thiol-activated cytolysin)
- SpyM51246, streptolysin S biosynthesis protein
- SpyM51247, streptolysin S precursor
